Proposed signaling pathway in normal kidney cells
Cilia movement regulates expression of the Raf-1 kinase inhibitor protein. Kelli M. Sas, et al. Am J Physiol Renal Physiol. 2011 May;300(5):F1163-F1170. PMC3094054, F8

Schematic of proposed signaling pathway in normal kidney cells. Cilium bending in response to tubular flow allows for calcium entry into the cell. This results in the translocation of PKC to the cell membrane, where it leads to an increase in RKIP. RKIP then suppresses signaling through the MAPK/ERK pathway, leading to control of cellular proliferation and maintenance of cell differentiation.
